Organism: Francisella tularensis subsp. novicida U112
EC: 1.1.1.267
Specific function: Catalyzes the NADP-dependent rearrangement and reduction of 1-deoxy-D-xylulose-5-phosphate (DXP) to 2-C-methyl-D-erythritol 4-phosphate (MEP).
Domains: DXP_redisom_C (PF08436), DXP_reductoisom (PF02670), DXPR_C (PF13288)

Pathways:
Biosynthesis of secondary metabolites (map01110); isopentenyl diphosphate biosynthesis via DXP pathway; Terpenoid backbone biosynthesis (map00900)

Associated metabolites:
2-C-Methyl-D-erythritol

Gene Ontology:
Biological process: terpenoid biosynthetic process; isopentenyl diphosphate biosynthetic process, methylerythritol 4-phosphate pathway
Molecular function: metal ion binding; NADPH binding; 1-deoxy-D-xylulose-5-phosphate reductoisomerase activity

References:
PMID 17550600

Protein: 1-deoxy-D-xylulose 5-phosphate reductoisomerase (gene DXR, UniProt A0Q7Y5, HMDBP12225); also called DXP reductoisomerase, 1-deoxyxylulose-5-phosphate reductoisomerase, 2-C-methyl-D-erythritol 4-phosphate synthase